SynGO synapse annotation of IL1RAPL1
GO-CAM causal activity model. Organism: Homo sapiens.
Rationale: Fig. 1e,f,g,h; overexpression of IL1RAPL1 in hippocampal neurons promotes excitatory but not inhibitory synapses formation Literal: "Only the extracellular domain of IL1RAPL1 was required to increase the excitatory (VGLUT1-positive, Fig. 1E and G), but not the inhibitory (VGAT-positive, Fig. 1F and H)," Fig. 2; IL1RAPL1 promote functional excitatory synapse formation Literal: "Finally, in IL1RAPL1 over-expressing neurons, but not in neurons over-expressing IL1RAPL1ΔN, an increase in the number of pre-synaptic contacts was associated with an increase of the miniature excitatory post-synaptic current (mEPSC) frequency (Fig. 2C and D" "COS-7 cells transfected with GFP (negative control), neuroligin-2 (positive control), HA-IL1RAPL1 (either fulllength or lacking the extracellular domain, IL1RAPL1ΔN) or HA-IL1RAPL2 were co-cultured with hippocampal neurons at DIV 8. After 3 days of co-culture, we fixed the cells, and the pre-synapses were visualized using an antibody against synapsin I. COS-7 cells expressing wild-type (wt) IL1RAPL1, IL1RAPL2 and neuroligin-2, but not IL1RAPL1ΔN, induced pre-synaptic differentiation in contacting axons, showing significantly higher levels of synapsin I intensity compared with the COS-7 cells expressing GFP (Fig. 2F and H," "However, IL1RAPL1-expressing COS-7 cells were not able to recruit VGAT-positive pre-synaptic terminals (Fig. 2G)." 7/6/2017 Pim - The term "presynapse assembly" is allowed over "synapse assembly" because of the experiments in non-neuronal cels where expressed IL1RAPL1 is able to induce aggregation of presynaptic marker proteins.. Experimental description: IL1RAPL1 was overexpressed in rat hippocampal neurons Literal form M&M "Cell culture, transfection, staining and quantification of primary rat hippocampal neurons Low-density hippocampal neuronal cultures were prepared from E18-E19 rat hippocampi as previously described with minor modifications" 7/6/2017 Pim - Species of the over-expressed protein is traced back to **human** species via mRNA accession number AF284435 in PMID:20096586. literal: "Original, full-length cDNA construct of IL1RAPL1 was obtained by J. Sims (Amgen) (AF284435, aa 1-696). "
Gene products: IL1RAPL1

Annotated activities:
1. activity of IL1RAPL1 [cell-based assay, confocal microscopy, over expression analysis: PMID 21926414]
   part of: trans-synaptic signaling by trans-synaptic complex (occurs in glutamatergic synapse (part of hippocampal formation)) [PMID 21926414]